Latia-luciferin monooxygenase (demethylating)
Rhea reaction RHEA:12677

Enzyme classification: EC 1.14.99.21, Latia-luciferin monooxygenase (demethylating)
Equation: Latia luciferin + AH2 + 2 O2 = oxidized Latia luciferin + hnu + formate + A + CO2 + H2O + H(+)
Left side:
- Latia luciferin: CHEBI:17269; formula C15H24O2, charge 0; SMILES CC1=C(CC/C(C)=C/OC=O)C(C)(C)CCC1
- AH2 [hydrogen donor]: CHEBI:17499; formula H2R, charge 0; SMILES [H]*[H]
- 2 x O2 [dioxygen]: CHEBI:15379; formula O2, charge 0; SMILES O=O
Right side:
- oxidized Latia luciferin: CHEBI:18015; formula C13H22O, charge 0; SMILES CC(=O)CCC1=C(C)CCCC1(C)C
- hnu [photon]: CHEBI:30212
- formate: CHEBI:15740; formula CHO2, charge -1; SMILES O=C[O-]
- A [hydrogen acceptor]: CHEBI:13193; formula R, charge 0; SMILES *
- CO2 [carbon dioxide]: CHEBI:16526; formula CO2, charge 0; SMILES O=C=O
- H2O [water]: CHEBI:15377; formula H2O, charge 0; SMILES O
- H(+) [hydron]: CHEBI:15378; formula H, charge 1; SMILES [H+]
Reaction SMILES (left to right): [H]C(=O)O/C=C(\C)CCC1=C(C)CCCC1(C)C.[H]*[H].O=O.O=O>>CC(=O)CCC1=C(C)CCCC1(C)C.[H]C(=O)[O-].*.O=C=O.[H]O[H].[H+]
Status: approved, chemically balanced.
Gene Ontology function: GO:0047098 Latia-luciferin monooxygenase (demethylating) activity
Cross-references: MetaCyc 1.14.99.21-RXN; KEGG R03907

Literature: PMID:5650377, PMID:4506078
